# RELA (RELA proto-oncogene, NF-kB subunit)

Organism: Homo sapiens
Source: PhosphoSitePlus regulatory sites

Modified sites with a known effect (39):
- K37 monomethylation: RGMRFRYkCEGRSAG | domain RHD_DNA_bind | function: molecular association, regulation | process: transcription, induced | other binding: DNA (induced) | PMID 19864627
- K37 methylation: RGMRFRYkCEGRSAG | domain RHD_DNA_bind | process: transcription, induced | note: differential regulation of gene expression | PMID 23904479
- S42 phosphorylation: RYKCEGRsAGSIPGE | domain RHD_DNA_bind | function: molecular association, regulation | process: transcription, inhibited | other binding: DNA (disrupted) | PMID 27466442
- S45 phosphorylation: CEGRSAGsIPGERST | domain RHD_DNA_bind | function: molecular association, regulation | process: transcription, inhibited | other binding: DNA (disrupted) | PMID 27466442
- K62 ubiquitylation: TKTHPTIkINGYTGP | domain RHD_DNA_bind | function: protein degradation | process: transcription, inhibited | PMID 23624912
- K122 acetylation: NLGIQCVkKRDLEQA | domain RHD_DNA_bind | function: activity, induced; molecular association, regulation; intracellular localization | process: transcription, inhibited | other binding: DNA (disrupted) | note: inhibits inflammatory gene expression; induces beta-amyloid cytokine production, neurotoxicity, and neuronal cell death (inhibited by compound 11) | PMID 12419806; 23087373; 23740527
- K122 ubiquitylation: NLGIQCVkKRDLEQA | domain RHD_DNA_bind | function: protein degradation; molecular association, regulation | process: carcinogenesis, inhibited; cell growth, inhibited; cell motility, inhibited; transcription, inhibited | other binding: DNA (disrupted) | PMID 21706061; 34465889
- K123 ubiquitylation: LGIQCVKkRDLEQAI | domain RHD_DNA_bind | process: transcription, inhibited | note: inhibits acetylation | PMID 21706061
- K123 acetylation: LGIQCVKkRDLEQAI | domain RHD_DNA_bind | function: molecular association, regulation; intracellular localization | process: transcription, inhibited | other binding: DNA (disrupted) | note: inhibits inflammatory gene expression | PMID 12419806; 23087373
- R174 dimethylation: DPSGRPLrLPPVLSH | domain RHD_DNA_bind | process: transcription, induced | other binding: DNA (induced) | note: expression of CXCL11 | PMID 26901772
- K195 ubiquitylation: APNTAELkICRVNRN | domain RHD_dimer | function: protein degradation; activity, inhibited | process: transcription, altered | note: TNF alpha - induced RelA polyubiquitination and degradation | PMID 19706600
- S205 phosphorylation: RVNRNSGsCLGGDEI | domain RHD_dimer | function: molecular association, regulation; intracellular localization | process: transcription, induced; transcription, altered | other binding: DNA (induced) | PMID 15516339; 17991436; 18025230; 23100252
- K218 methylation: EIFLLCDkVQKEDIE | domain RHD_dimer | function: molecular association, regulation | process: transcription, induced | other binding: DNA (induced) | PMID 23904479
- K218 acetylation: EIFLLCDkVQKEDIE | domain RHD_dimer | function: intracellular localization | process: carcinogenesis, induced; transcription, induced | note: induces JCV activation | PMID 19345327; 27007123
- K221 acetylation: LLCDKVQkEDIEVYF | domain RHD_dimer | function: molecular association, regulation; intracellular localization | process: carcinogenesis, induced; apoptosis, inhibited; transcription, induced | protein binding: IkB-alpha (disrupted) | other binding: DNA (induced) | note: induces JCV activation | PMID 12456660; 17268554; 18223231; 19345327; 21940946; 27007123
- K221 methylation: LLCDKVQkEDIEVYF | domain RHD_dimer | function: molecular association, regulation | process: transcription, induced | other binding: DNA (induced) | PMID 23904479
- T254 phosphorylation: QVAIVFRtPPYADPS | domain RHD_dimer | function: activity, induced; protein stabilization; molecular association, regulation; intracellular localization | process: transcription, induced; signaling pathway regulation; transcription, altered | protein binding: PIN1 (induced) | PMID 14690596; 26729520; 34034759; 35487976
- S276 phosphorylation: SMQLRRPsDRELSEP | domain RHD_dimer | function: protein degradation; acetylation; protein stabilization; molecular association, regulation; phosphorylation; activity, induced; sumoylation; ubiquitination; intracellular localization | process: cell motility, induced; transcription, induced; signaling pathway regulation; transcription, altered; endocytosis, induced; cell growth, induced; apoptosis, inhibited; transcription, inhibited | protein binding: HDAC1 (disrupted); PKACA (induced); RARB (induced); eEF1B (induced); CBP (induced); RARA (induced); p300 (induced); DNMT1 (induced); FBXW2 (induced) | other binding: DNA (induced) | note: S276 phosphorylation inhibits interaction between N- and C-terminal domains of p65. | PMID 11027313; 11931769; 12628924; 15516339; 17108032; 17114467; 17959673; 17991436; 18025230; 18362169; 18424438; 19197368; 19911008; 19933278; 20065107; 20364151; 20562110; 20639196; 21765477; 23100252; 23536830; 29395328; 31574956; 31980577; 33594320; 34465889; 36264688; 36413416; 37730133; 37778730; 9660950
- S281 phosphorylation: RPSDRELsEPMEFQY | domain RHD_dimer | function: protein degradation; molecular association, regulation; ubiquitination; intracellular localization | process: transcription, induced; transcription, altered | protein binding: FBXW2 (induced) | other binding: Other (induced); DNA (induced) | note: induces binding to Globospiramine and roscovitine | PMID 17991436; 18025230; 23100252; 34465889; 35164343
- T305 O-GlcNAc: IEEKRKRtYETFKSI | function: O-GlcNAc glycosylation; acetylation | process: transcription, induced | PMID 23027940; 28416608
- T305 phosphorylation: IEEKRKRtYETFKSI | process: transcription, inhibited | note: impaired acetylation of p65 at K310 | PMID 28416608
- K310 ubiquitylation: KRTYETFkSIMKKSP | process: transcription, inhibited | note: inhibits acetylation | PMID 21706061
- K310 monomethylation: KRTYETFkSIMKKSP | function: molecular association, regulation | process: carcinogenesis, induced; cell growth, induced; transcription, induced; signaling pathway regulation | protein binding: GLP-1 (induced) | PMID 21515635; 28122346
- K310 acetylation: KRTYETFkSIMKKSP | function: O-GlcNAc glycosylation; activity, induced; acetylation; protein stabilization; molecular association, regulation; methylation; intracellular localization | process: carcinogenesis, induced; carcinogenesis, inhibited; cell motility, induced; transcription, induced; signaling pathway regulation; transcription, altered; cell growth, induced; apoptosis, inhibited; translation, induced; transcription, inhibited | protein binding: HDAC1 (disrupted); ARID4B iso2 (disrupted); BRD4 (induced) | other binding: DNA (induced); RNA (induced) | note: BRD2 and BRD4 chromatin deposition in the absence of PTEN;  BRD2 binding to promoters of ECM genes;  MES gene expression in GBM; recruits BRD2 and BRD4 to chromatin | PMID 12456660; 15152190; 16926151; 18223231; 18263619; 19103749; 19147572; 19345327; 20064247; 20160011; 20978007; 22205033; 23027940; 23075766; 23224434; 23686307; 24161395; 24189064; 24336331; 24396068; 26200012; 26411366; 27162363; 28416608; 28960214; 29158267; 29395328; 30670829; 31285272; 32292498; 32416562; 32441762; 33510050; 35265200; 36958525; 37461511
- S311 phosphorylation: RTYETFKsIMKKSPF | function: acetylation; molecular association, regulation; methylation | process: carcinogenesis, induced; carcinogenesis, inhibited; transcription, induced; signaling pathway regulation | protein binding: SETD6 (induced); HDAC5 (disrupted) | other binding: DNA (induced) | note: inhibits deacetylation of itself | PMID 21515635; 22205033; 23100252; 26729520; 32416562; 33864076; 34230209; 35265200
- K314 monomethylation: ETFKSIMkKSPFSGP | function: protein degradation | process: transcription, inhibited | PMID 19262565
- K314 acetylation: ETFKSIMkKSPFSGP | function: molecular association, regulation; intracellular localization | process: carcinogenesis, induced; cell motility, induced; cell growth, induced; transcription, induced; transcription, inhibited; transcription, altered | other binding: DNA (induced); DNA (disrupted) | note: recruited to the IL-8 promoter | PMID 18263619; 20064247; 23087373; 28167529; 30135206; 31939185; 34626802
- K314 ubiquitylation: ETFKSIMkKSPFSGP | process: transcription, inhibited | note: inhibits acetylation | PMID 21706061
- K315 monomethylation: TFKSIMKkSPFSGPT | function: protein degradation | process: transcription, inhibited | PMID 19262565
- K315 ubiquitylation: TFKSIMKkSPFSGPT | process: transcription, inhibited | note: inhibits acetylation | PMID 21706061
- K315 acetylation: TFKSIMKkSPFSGPT | function: molecular association, regulation; intracellular localization | process: carcinogenesis, induced; cell motility, induced; cell growth, induced; transcription, induced; transcription, inhibited; transcription, altered | other binding: DNA (induced); DNA (disrupted) | note: recruited to the IL-8 promoter | PMID 18263619; 20064247; 23087373; 28167529; 30135206; 31939185; 34626802
- S316 phosphorylation: FKSIMKKsPFSGPTD | function: activity, induced; intracellular localization | process: transcription, induced | note: nuclear translocation | PMID 26082493
- T322 O-GlcNAc: KSPFSGPtDPRPPPR | function: molecular association, regulation | process: transcription, induced | other binding: DNA (induced) | PMID 25915426
- T352 O-GlcNAc: APQPYPFtSSLSTIN | function: molecular association, regulation; intracellular localization | process: transcription, induced | protein binding: IkB-alpha (disrupted) | other binding: DNA (induced) | PMID 18988733; 25915426
- T435 phosphorylation: PTQAGEGtLSEALLQ | process: transcription, inhibited | PMID 20001970
- S468 phosphorylation: AVFTDLAsVDNSEFQ | function: activity, induced; protein degradation; molecular association, regulation; ubiquitination; intracellular localization; activity, inhibited | process: carcinogenesis, induced; carcinogenesis, inhibited; cell growth, inhibited; apoptosis, induced; cell motility, induced; transcription, induced; transcription, altered; apoptosis, inhibited; transcription, inhibited | protein binding: COMMD1 (induced); CUL2 (induced) | other binding: DNA (induced) | PMID 15465828; 16046471; 16407239; 18201972; 19270718; 20188669; 20507904; 33459422; 34082140; 34674717; 35779404; 35890077; 35950917
- T505 phosphorylation: EAITRLVtGAQRPPD | process: cell growth, inhibited; apoptosis, inhibited; cytoskeletal reorganization; cell motility, inhibited; transcription, altered; transcription, inhibited | note: induces NOXA gene expression | PMID 15775976; 21737676
- S529 phosphorylation: GLPNGLLsGDEDFSS | function: activity, induced; intracellular localization | process: cell cycle regulation; carcinogenesis, induced; cell growth, induced; apoptosis, inhibited; transcription, induced; transcription, altered | PMID 11259436; 12444159; 14963024; 26082493; 33676898; 36035991; 38212807
- S536 phosphorylation: SGDEDFSsIADMDFS | function: protein degradation; acetylation; molecular association, regulation; protein stabilization; activity, inhibited; phosphorylation; activity, induced; ubiquitination; intracellular localization | process: cell cycle regulation; carcinogenesis, induced; apoptosis, altered; apoptosis, induced; cell motility, induced; RNA stability, induced; RNA stability, inhibited; signaling pathway regulation; cell growth, induced; cell motility, altered; transcription, inhibited; cell growth, altered; carcinogenesis, altered; transcription, induced; transcription, altered; endocytosis, induced; cell differentiation, induced; apoptosis, inhibited | protein binding: TAFII31 (induced); CDK5RAP3 (disrupted); PPP2CA (disrupted); SP1 (induced) | other binding: DNA (induced); DNA (disrupted) | PMID 10521409; 11259436; 12419817; 12767944; 12842894; 14963024; 15100319; 15128824; 15192014; 15489227; 15849198; 16105840; 16148147; 16163708; 16407239; 16840782; 17409387; 17595324; 17785205; 18453612; 19073147; 20224721; 20507904; 20696864; 20961594; 21177808; 21816815; 24442433; 25136068; 26082493; 26170389; 26307684; 26693062; 26729520; 26826124; 27244888; 27528614; 27555662; 28122346; 28416608; 29395328; 31980577; 32123095; 33459422; 33578126; 33579825; 33762327; 33789981; 33883226; 33914760; 33941613; 33971703; 34017102; 34082140; 34219129; 34380537; 34588619; 34785213; 35197571; 35269913; 35588785; 36048884; 36116131; 36264688; 36460775; 36931391; 37450351; 37778730; 37851572; 38285896; 38329728

Protein type: DNA-binding; Nuclear receptor co-regulator; Transcription factor
UniProt: Q04206
